Pathway: tRNA-queuosine biosynthesis
Organism: Rhodopseudomonas palustris (strain TIE-1)

Class: tRNA modification

Member: S-adenosylmethionine:tRNA ribosyltransferase-isomerase, gene queA (Rpal_2875), UniProt B3QIN0, EC 2.4.99.17
  7-aminomethyl-7-carbaguanosine(34) in tRNA + S-adenosyl-L-methionine = epoxyqueuosine(34) in tRNA + adenine + L-methionine + 2 H(+) [RHEA:32155]
  Location: Cytoplasm
  Evidence for the pathway: by sequence model
Member: NADPH-dependent 7-cyano-7-deazaguanine reductase, gene queF (Rpal_3217), UniProt B3Q6L1, EC 1.7.1.13
  7-aminomethyl-7-carbaguanine + 2 NADP(+) = 7-cyano-7-carbaguanine + 2 NADPH + 3 H(+) [RHEA:13409]
  Location: Cytoplasm
  Function: Catalyzes the NADPH-dependent reduction of 7-cyano-7-deazaguanine (preQ0) to 7-aminomethyl-7-deazaguanine (preQ1).
  Evidence for the pathway: by sequence model
